MNXR205544: reaction in the MetaNetX namespace

Reaction: S-adenosyl-L-homocysteine + Histone N6-methyl-L-lysine + H(+) = S-adenosyl-L-methionine + Histone-L-Lysine
Mass and charge balanced.

The same reaction in each source database:
- VMH HMR_4241: S-Adenosyl-L-homocysteine + Histone N6-methyl-L-lysine => S-Adenosyl-L-methionine + Histone-L-Lysine
